Tryptophan
Salmo salar, Comparative Toxicogenomics Database, MeSH D014364

Effects on cell and tissue processes:
- [Dichlorodiphenyl Dichloroethylene affects regulation of cellular amino acid metabolic process] which results in increased abundance of Tryptophan, in Hepatocytes, Cells, Cultured (PMID 29148584)
